Glycolate biosynthesis in Photobacterium profundum (strain SS9)

Class: Organic acid metabolism

Sub-pathway: glycolate from 2-phosphoglycolate
Step 1 of 1: Phosphoglycolate phosphatase, gene PBPRA0285, UniProt Q6LVF1, EC 3.1.3.18
  2-phosphoglycolate + H2O = glycolate + phosphate [RHEA:14369]
  Cofactors: Mg(2+)
  Function: Specifically catalyzes the dephosphorylation of 2-phosphoglycolate. Is involved in the dissimilation of the intracellular 2-phosphoglycolate formed during the DNA repair of 3'-phosphoglycolate ends, a major class of DNA lesions induced by oxidative stress.
  Evidence for the pathway: by sequence model
